Organism: Borrelia garinii subsp. bavariensis (strain ATCC BAA-2496 / DSM 23469 / PBi) (Borreliella bavariensis)

Sub-pathway: S-adenosyl-L-methionine from L-methionine
Step 1 of 1: S-adenosylmethionine synthase, gene metK (BG0375), UniProt Q661P3, EC 2.5.1.6
  L-methionine + ATP + H2O = S-adenosyl-L-methionine + phosphate + diphosphate [RHEA:21080]
  Cofactors: Mg(2+), K(+)
  Location: Cytoplasm
  Function: Catalyzes the formation of S-adenosylmethionine (AdoMet) from methionine and ATP. The overall synthetic reaction is composed of two sequential steps, AdoMet formation and the subsequent tripolyphosphate hydrolysis which occurs prior to release of AdoMet from the enzyme.
  Evidence for the pathway: by sequence model

Pathway: S-adenosyl-L-methionine biosynthesis (amino-acid biosynthesis) in Borrelia garinii subsp. bavariensis (strain ATCC BAA-2496 / DSM 23469 / PBi) (Borreliella bavariensis).
